HPDL (Homo sapiens): relations recorded in Comparative Toxicogenomics Database
This database curates links between chemicals and genes. Its gene-to-gene pairs are inferred by rule, often only because both genes are linked to the same chemical, so the cited papers may not show a direct effect.

HPDL has its expression controlled by INS [PMID 28628672]; NOG [PMID 27188386]; PPARA [PMID 19710929].
HPDL is affected by (-)-demecolcine [PMID 23649840]; 17beta-estradiol [PMID 31614463, 36828454]; 2,3,7,8-tetrachlorodibenzodioxine [PMID 21570461, 22298810]; 3-isobutyl-1-methyl-7H-xanthine [PMID 28628672]; 4,4'-sulfonyldiphenol [PMID 28628672]; N(alpha)-methyl-L-tryptophan [PMID 31054353]; Vincristine [PMID 23649840]; all-trans-retinoic acid [PMID 23724009, 33167477]; aristolochic acid A [PMID 33212167]; atrazine [PMID 22378314]; belinostat [PMID 26272509, 27188386]; benzo[a]pyrene [PMID 27901495]; bis(2-ethylhexyl) phthalate [PMID 31163220]; bisphenol A [PMID 36828454]; bisphenol F [PMID 28628672]; dexamethasone [PMID 28628672]; dioxygen [PMID 26516004]; dorsomorphin [PMID 27188386]; entinostat [PMID 26272509, 27188386]; ethyl methanesulfonate [PMID 23649840]; formaldehyde [PMID 23649840]; indometacin [PMID 28628672]; iron dichloride [PMID 35984750]; methyl methanesulfonate [PMID 23649840]; panobinostat [PMID 26272509, 27188386].
HPDL is affected by perfluorooctanoic acid [PMID 36326898]; pirinixic acid [PMID 19710929]; silicon dioxide [PMID 25895662]; sodium arsenite [PMID 28595984, 34032870]; sunitinib [PMID 31533062]; trichostatin A [PMID 24935251, 26272509, 27188386]; valproic acid [PMID 23179753, 24383497, 24935251, 25979313, 26272509, 27188386 and 2 more]; vorinostat [PMID 27188386]; zearalenone [PMID 36828454].